SPH1 (SGD:S000004305)
Organism: Saccharomyces cerevisiae S288C
Type: Gene Ontology causal activity model

Annotated activities:
- SPH1 acts in invasive filamentous growth [genetic interaction: PMID 9443897]
- SPH1 acts in pseudohyphal growth [mutant phenotype: PMID 9443897]
- SPH1 acts in bipolar cellular bud site selection [mutant phenotype: PMID 9214378]
- SPH1 has no recorded molecular function [no data found: GO_REF:0000015]
Other statements:
- SPH1 (located in cellular bud neck) [direct assay: PMID 9443897]
- SPH1 (located in cellular bud tip) [direct assay: PMID 15282802]
- SPH1 (located in incipient cellular bud site) [direct assay: PMID 9214378]
- SPH1 (located in mating projection) [direct assay: PMID 9214378]